Possible Homo sapiens genes, matched automatically to the figure's text: ADCY9, ADCY8, MAPK1, PRKAR2B, ADCY1, MAPK3, ADCY6, PRKAR2A, PRKACG, DUSP2, ADCY5, ADCY7, ADCY10, PRKACB, MAP2K1, MAP2K2, PRKACA, ADCY3, PRKAR1B, ADCY2, ADCY4, PRKAR1A

Caption: A putative pathway from cAMP to ERK in PACAP-mediated neurite outgrowth in PC12 cells. Pharmacological experiments show that PACAP acting through the PAC1 G protein–coupled receptor stimulates neurite outgrowth through a pathway that requires ERK but is independent of PKA. Some other aspects of PC12 cell differentiation stimulated by PKA are also ERK-dependent () and therefore blocked by UO126. AC, adenylate cyclase
Paper: Regulation of PC12 Cell Differentiation by cAMP Signaling to ERK Independent of PKA: Do All the Connections Add Up?. Matthew J. Gerdin, et al. Sci STKE. ;2007(382):pe15-pe15. PMC4183209, Fig. 1
Pathway figure: Putative pathway from cAMP to ERK in PACAP-mediated neurite outgrowth in PC12 cells
